MNXR147919: Nucleotide:nucleoside 5'-phosphotransferase

Reaction: a 2'-deoxyribonucleoside 5'-phosphate (MNXM6057) + Nucleoside (MNXM730848) = Deoxynucleoside (MNXM734512) + Nucleoside 5'-phosphate (MNXM737913)
Not balanced or not checked.
Compounds:
- a 2'-deoxyribonucleoside 5'-phosphate (MNXM6057; chebi:65317), C5H8O6P*, charge -2, SMILES [*][C@H]1C[C@H](O)[C@@H](COP(=O)([O-])[O-])O1
- Nucleoside (MNXM730848; seedM:cpd00595), C5H9O4*, charge 0, SMILES [*][C@@H]1O[C@H](CO)[C@@H](O)[C@H]1O
- Deoxynucleoside (MNXM734512; seedM:cpd01529), C5H9O3*, charge 0, SMILES [*][C@H]1C[C@H](O)[C@@H](CO)O1
- Nucleoside 5'-phosphate (MNXM737913; seedM:cpd00821), C5H8O7P*, charge -2, SMILES [*][C@@H]1O[C@H](COP(=O)([O-])[O-])[C@@H](O)[C@H]1O
EC numbers: 2.7.1.77 (nucleoside phosphotransferase)

The same reaction in each source database:
- ModelSEED rxn02101 (Nucleotide:nucleoside 5'-phosphotransferase; R02934): Nucleoside 5'-phosphate + Deoxynucleoside = Deoxynucleoside 5'-phosphate + Nucleoside
